Patient pathway during clinic visit and HCP pathway showing generic workflows for pembrolizumab IV and pembrolizumab SC preparation and administration processes
A Time and Motion Study Comparing Subcutaneous Pembrolizumab Versus Intravenous Pembrolizumab in Combination with Chemotherapy for the Treatment of Metastatic Non-small Cell Lung Cancer. Erwin De Cock, et al. Adv Ther. 2025 Oct 21;42(12). PMC12618432, F1

Patient pathway during clinic visit and HCP pathway showing generic workflows for pembrolizumab IV and pembrolizumab SC preparation and administration processes. Workflow variations may have occurred between study sites and were captured by site-specific case report forms. Boxes do not represent duration of time. HCP healthcare professional, IV intravenous, pembro pembrolizumab, SC subcutaneous
